# ELO2 (Fatty acid elongase 2, P25358), Saccharomyces cerevisiae S288c

Lipid metabolism enzyme curated in SwissLipids (SLP:000000493). Curated reactions: 4.

- octadecanoyl-CoA + H+ + malonyl-CoA => 3-oxoeicosanoyl-CoA + CoA + CO2 [RHEA:35320]
- hexadecanoyl-CoA + malonyl-CoA + H+ => CoA + CO2 + 3-oxooctadecanoyl-CoA [RHEA:35316]
- malonyl-CoA + eicosanoyl-CoA + H+ => CoA + 3-oxodocosanoyl-CoA + CO2 [RHEA:35328]
- docosanoyl-CoA + malonyl-CoA + H+ => 3-oxotetracosanoyl-CoA + CoA + CO2 [RHEA:36508]